Pathway figure: Glutamine metabolism reprogramming drives immunosuppression: Tumor cells highly express transporters (e
Paper: Targeting the amino acid metabolic axis: the Achilles’ heel of tumor cells. Zheyu Hu, et al. Amino Acids. 2026 Apr 17;58(1). PMC13265597, F1
Possible Homo sapiens genes, matched automatically to the figure's text: TDG, TAM, IL10, ARG1, CD4

Caption: A Glutamine metabolism reprogramming drives immunosuppression: Tumor cells highly express transporters (e.g., SLC38A2, SLC1A5) that competitively deplete glutamine in the microenvironment. This not only impairs dendritic cell function and weakens antigen presentation but also induces endoplasmic reticulum stress in myeloid cells, polarizing them toward an immunosuppressive phenotype via the IRE1α/XBP1/GPR109A axis. Concurrently, active glutamine catabolism generates substantial ammonia byproducts, directly inducing effector T cell apoptosis and enriching regulatory T cells. Furthermore, under hypoxic conditions, the metabolic enzyme GLS2 can directly upregulate tumor cell PD-L1 expression through the GCN5/YAP1 axis, activating immune checkpoint inhibition, B Reprogramming of arginine metabolism to evade immunity: Tumor cell-secreted factors (IL-4, IL-13, IL-10, TGF-β, etc.) induce tumor-associated macrophages/myeloid-derived suppressor cells to overexpress arginase 1. This leads to arginine depletion in the microenvironment and inhibition of iNOS, directly resulting in T-cell dysfunction. Additionally, arginine secreted by cancer cells is taken up by macrophages and used to synthesize polyamines (spermine), which subsequently activates the p53/TDG signaling pathway. This drives the demethylation and transcriptional upregulation of the PPARγ gene, ultimately promoting the polarization of macrophages toward a pro-tumor M2-like phenotype, thereby strongly suppressing CD8⁺ T-cell function. C Immunoregulatory methionine metabolism in cancer: Tumor cells exhibit high expression of the transporter protein SLC43A2, which demonstrates uptake advantage in a low-methionine microenvironment, leading to T cells being subjected to “methionine starvation.” This reduces intracellular S-adenosylmethionine levels and specifically decreases histone H3K79me2 modification. The absence of this modification directly downregulates the transcription of the critical survival factor STAT5 in CD8⁺ T cells, triggering apoptosis and exhaustion; in CD4⁺ T cells, it induces endoplasmic reticulum stress by reducing AMPK expression, resulting in significant upregulation of PD-1 and driving the cells into a state of exhaustion. Treg: Regulatory T cells, TAMs: Tumor-Associated Macrophages, MDSCs: Myeloid-Derived Suppressor Cells, VEGF: Vascular Endothelial Growth Factor, ARG1: Arginase 1, IL-10: Interleukin-10, IL-4: Interleukin-4, IL-13: Interleukin-13, TGF-β: Transforming Growth Factor-beta. Created in https://BioRender.com
